MNXR181452: alcohol dehydrogenase [NAD(P)+]

Reaction: 17,20-hexacosadienal + NADPH = hexacosan-1-ol + NADP(+)
Not balanced or not checked.
EC numbers: 1.1.1.71 (alcohol dehydrogenase [NAD(P)(+)])

The same reaction in each source database:
- ModelSEED rxn36123 (alcohol dehydrogenase [NAD(P)+]; ALCOHOL-DEHYDROGENASE-NADP+-RXN.c.metaexp.CPD-7871_CPD-8466_NADP_NADPH; alcohol dehydrogenase [NAD(P)]; alcohol:NAD(P)+ oxidoreductase; aldehyde reductase (NADPH/NADH); retinal reductase): NADP + 1-Hexacosanol = NADPH + 5 H+ + 17,20-hexacosadienal
